(iso)eugenol O-methyltransferase
KEGG ortholog K17057
Symbol: IEMT1
EC: 2.1.1.146

Reactions catalysed:
- S-Adenosyl-L-methionine + Isoeugenol <=> S-Adenosyl-L-homocysteine + Methylisoeugenol (R07240)
- Eugenol + S-Adenosyl-L-methionine <=> Methyleugenol + S-Adenosyl-L-homocysteine (R10250)

Pathways:
- Phenylpropanoid biosynthesis (map00940)

Functional classification:
- Enzymes > 2. Transferases > 2.1  Transferring one-carbon groups > 2.1.1  Methyltransferases > 2.1.1.146  (iso)eugenol O-methyltransferase

Cross-references:
- GO: 0050630

References:
- Koeduka T et al. Biosynthesis of t-anethole in anise: characterization of t-anol/isoeugenol synthase and an O-methyltransferase specific for a C7-C8 propenyl side chain. Plant Physiol 149:384-94 (2009) doi:10.1104/pp.108.128066
- Gang DR et al. Characterization of phenylpropene O-methyltransferases from sweet basil: facile change of substrate specificity and convergent evolution within a plant O-methyltransferase family. Plant Cell 14:505-19 (2002) doi:10.1105/tpc.010327
